Regulation of the Hippo signaling pathway
E-cadherin in Contact Inhibition and Cancer. Alisha Mendonsa, et al. Oncogene. 2018 Aug;37(35):4769-4780. PMC6119098, F2

The Hippo signaling pathway is activated upon E-cadherin mediated cell adhesion, formation of tight junctions and apical polarity complexes while mechanical stress inhibits the pathway. Activation leads to growth inhibition upon cell contact. When activated, the pathway components form a complex at junctions where Mst phosphorylates Lats which then phosphorylates YAP. Phosphorylated YAP is retained in the cytoplasm, and cell growth is inhibited. When Hippo signaling is inactivated, the complex dissociates, preventing subsequent phosphorylation of Lats and YAP. YAP then translocates to the nucleus, binds TEADs and activates target gene expression and cell proliferation.

Automatic matches of the figure's words to Homo sapiens gene names (unchecked): CDH1, NF2, PALS1, CTNNB1, AJUBA, SRC, MST1, AREG, PATJ, CRB3
